MNXR115339: 4-alpha-D-{(1->4)-alpha-D-glucano}trehalose trehalohydrolase

Reaction: alpha,alpha-trehalose (MNXM1364185) + a maltodextrin (MNXM727738) = a maltooligosyl-trehalose (MNXM727353) + H2O (WATER)
Not balanced or not checked.
EC numbers: 3.2.1.141 (4-alpha-D-{(1->4)-alpha-D-glucano}trehalose trehalohydrolase)

The same reaction in each source database:
- MetaCyc 3.2.1.141-RXN: a maltooligosyl-trehalose + H2O => a maltodextrin + alpha,alpha-trehalose
- ModelSEED rxn45707: H2O + MALTOOLIGOSYLTREHALOSE = TRHL + Maltodextrins
